EC 3.2.1.159: alpha-neoagaro-oligosaccharide hydrolase (BRENDA)
Reaction: Hydrolysis of the (1->3)-alpha-L-galactosidic linkages of neoagaro-oligosaccharides that are smaller than a hexamer, yielding 3,6-anhydro-L-galactose and D-galactose
Class: Hydrolases > Glycosylases > Glycosidases, i.e. enzymes that hydrolyse O- and S-glycosyl compounds
MetaCyc pathways: agarose degradation; porphyran degradation

Sugano, Y.; Kodama, H.; Terada, I.; Yamazaki, Y.; Noma, M. Purification and characterization of a novel enzyme, alpha-neoagarooligosaccharide hydrolase (alpha-NAOS hydrolase), from a marine bacterium, Vibrio sp. strain JT0107 (1994), J. Bacteriol., 176, 6812-6818.
Organisms: Vibrio sp., Vibrio sp. JT0107
Substrates and products: alpha-1,3-neoagarooligosaccharide + H2O -> agaropentaose + agarotriose + agarobiose + D-galactose [Vibrio sp., Vibrio sp. JT0107]; neoagarobiose + H2O -> ? [Vibrio sp., Vibrio sp. JT0107]
KM: 5.37 mM for neoagarobiose (pH 7.7, 30°C) [Vibrio sp.]
Specific activity: 92 µmol/min/mg (pH 7.7, 30°C) [Vibrio sp.]
Subunits: dimer (2 * 42000, SDS-PAGE) [Vibrio sp.]; N-terminal amino acid sequence [Vibrio sp.]
Molecular weight: 42000 Da (2 * 42000, SDS-PAGE) [Vibrio sp.]; 84000 Da (gel filtration) [Vibrio sp.]
pH optimum: 7.7 [Vibrio sp.]
pH range: 6.2-8.9 (drastical reduction in activity below or above) [Vibrio sp.]
Temperature optimum: 30 °C [Vibrio sp.]
pI: 4.6 (isoelectric focusing) [Vibrio sp.]
Thermal stability: 30 °C (120 min, stable) [Vibrio sp.]; 40 °C (rapid loss of activity) [Vibrio sp.]
Storage: -20°C, phosphate buffer pH 7.8, 30% glycerol, 2 months, 60% residual activity [Vibrio sp.]; 4°C, phosphate buffer pH 7.8, 3 weeks, 60% residual activity, 2 months, 30% residual activity [Vibrio sp.]

Suzuki, H.; Sawai, Y.; Suzuki, T.; Kawai, K. Purification and characterization of an extracellular alpha-neoagarooligosaccharide hydrolase from Bacillus sp. MK03 (2002), J. Biosci. Bioeng., 93, 456-463.
Organisms: Bacillus sp. (in: Bacteria), Bacillus sp. (in: Bacteria) MK03
Substrates and products: alpha-1,3-neoagarobiose + H2O -> 3,6-anhydro-L-galactose + D-galactose (40% hydrolysis within 30 min) [Bacillus sp. (in: Bacteria), Bacillus sp. (in: Bacteria) MK03]; neoagarohexaose + H2O -> 3,6-anhydro-L-galactose + agaropentaose (complete hydrolysis within 30 min) [Bacillus sp. (in: Bacteria), Bacillus sp. (in: Bacteria) MK03]; neoagarotetraose + H2O -> 3,6-anhydro-L-galactose + agarotriose (complete hydrolysis within 30 min) [Bacillus sp. (in: Bacteria), Bacillus sp. (in: Bacteria) MK03]
Metals and ions: MgCl2 (2 mM, 163% of initial activity) [Bacillus sp. (in: Bacteria)]; SnCl2 (2 mM, 121% of initial activity) [Bacillus sp. (in: Bacteria)]; ZnCl2 (2 mM, 128% of initial activity) [Bacillus sp. (in: Bacteria)]
Inhibitors (-): AgNO3 (2 mM, 9% residual activity) [Bacillus sp. (in: Bacteria)]; CuCl2 (2 mM, 7% residual activity) [Bacillus sp. (in: Bacteria)]; EDTA (2 mM, 47% residual activity) [Bacillus sp. (in: Bacteria)]; HgCl2 (2 mM, no residual activity) [Bacillus sp. (in: Bacteria)]; NiCl2 (2 mM, 10% residual activity) [Bacillus sp. (in: Bacteria)]; p-chloromercuribenzoate (0.2 mM 60% residual activity) [Bacillus sp. (in: Bacteria)]; SDS (2 mM, 53% residual activity) [Bacillus sp. (in: Bacteria)]; SrCl2 (2 mM, 43% residual activity) [Bacillus sp. (in: Bacteria)]
Specific activity: 22.2 µmol/min/mg (pH 7.0, 30°C) [Bacillus sp. (in: Bacteria)]
Source tissue: culture fluid [Bacillus sp. (in: Bacteria)]
Subunits: N-terminal amino acid sequence [Bacillus sp. (in: Bacteria)]; octamer (8 * 42000, SDS-PAGE) [Bacillus sp. (in: Bacteria)]
Molecular weight: 42000 Da (8 * 42000, SDS-PAGE) [Bacillus sp. (in: Bacteria)]; 320000 Da (gel filtration) [Bacillus sp. (in: Bacteria)]
pH optimum: 6.1 [Bacillus sp. (in: Bacteria)]
Temperature optimum: 30 °C [Bacillus sp. (in: Bacteria)]
pH stability: 6.8-8.6 (stable within this range) [Bacillus sp. (in: Bacteria)]
Thermal stability: 30 °C (stable up to, 30 min, 96% residual activity) [Bacillus sp. (in: Bacteria)]